1-phenyl-1,2-propanedione
Mus musculus, Comparative Toxicogenomics Database, MeSH C100349

Effects on cell and tissue processes:
- 1-phenyl-1,2-propanedione results in increased positive regulation of lymphocyte proliferation, in Lymph Nodes (PMID 33301901)
